Defective FMO3 causes TMAU

Organism: Homo sapiens
Source: Reactome R-HSA-5579019

Part of: Metabolic disorders of biological oxidation enzymes

Trimethylamine (TMA) is present in the diet (in fish) but primarily formed in vivo from the breakdown of choline. It is N-oxidised by FMO3 in the liver, the major isoform active towards TMA. Trimethylaminuria (TMAU; MIM:602079, fish-odour syndrome) is a human genetic disorder characterised by an impaired ability to convert the malodourous TMA to its odourless N-oxide. Patients emit a foul odour, which resembles that of rotting fish and can be a psychologically disabling condition (Messenger et al. 2013).
References, PMID: 24307925

Steps:

Step 1: Defective FMO3 does not N-oxidise TMA
Trimethylamine (TMA) is present in the diet (in fish) but primarily formed in vivo from the breakdown of choline. It is N-oxidised by FMO3 in the liver, the major isoform active towards TMA. Defects in FMO3 can cause trimethylaminuria (TMAU; MIM:602079, fish-odour syndrome), a human genetic disorder characterised by an impaired ability to convert the malodourous TMA to its odourless N-oxide (Treacy et al. 1998). Mutations that cause TMAU include M66I, P153L, R492W, N61S and E32K (Zhang et al. 2003, Yeung et al. 2007).
Failed reaction: it does not take place, and no products form. Normal inputs: NADPH + H+ + O2 + TMA
Takes place in: endoplasmic reticulum lumen
Defective catalyst: FMO3 mutants:FAD [endoplasmic reticulum membrane], lacking its normal N,N-dimethylaniline monooxygenase activity (EC 1.14.13.8)
Where:
  TMA = trimethylamine
  FMO3 mutants:FAD = complex of FAD, FMO3 mutants
  FMO3 mutants = any of FMO3 E32K, FMO3 M66I, FMO3 N61S, FMO3 P153L, FMO3 R492W
References, PMID: 12893987, 9536088, 17531949

Participating genes (1): FMO3